Curated chemical-gene interactions, Comparative Toxicogenomics Database
Organism: Homo sapiens

The compound results in increased expression of protein:
- NPPA, NPPB (PMID 16247790)

Interactions in context:
- Valsartan inhibits the reaction [the compound results in increased expression of NPPB protein] (PMID 16247790)

Compound: CHOP protocol (MeSH C034587)
